Organism: Streptococcus equi subsp. zooepidemicus (strain MGCS10565)

Member: D-alanine--D-alanine ligase, gene ddl (Sez_0642), UniProt B4U1Z2, EC 6.3.2.4
  2 D-alanine + ATP = D-alanyl-D-alanine + ADP + phosphate + H(+) [RHEA:11224]
  Cofactors: Mg(2+), Mn(2+)
  Location: Cytoplasm
  Function: Cell wall formation.
  Evidence for the pathway: by sequence model
Member: Phospho-N-acetylmuramoyl-pentapeptide-transferase, gene mraY (Sez_1585), UniProt B4U4K1, EC 2.7.8.13
  UDP-N-acetyl-alpha-D-muramoyl-L-alanyl-gamma-D-glutamyl-L-lysyl-D-alanyl-D-alanine + di-trans,octa-cis-undecaprenyl phosphate = Mur2Ac(oyl-L-Ala-gamma-D-Glu-L-Lys-D-Ala-D-Ala)-di-trans,octa-cis-undecaprenyl diphosphate + UMP [RHEA:21920]
  Cofactors: Mg(2+)
  Location: Cell membrane; Multi-pass membrane protein
  Evidence for the pathway: by sequence model
Member: UDP-N-acetylmuramate--L-alanine ligase, gene murC (Sez_1658), UniProt B4U4S2, EC 6.3.2.8
  UDP-N-acetyl-alpha-D-muramate + L-alanine + ATP = UDP-N-acetyl-alpha-D-muramoyl-L-alanine + ADP + phosphate + H(+) [RHEA:23372]
  Location: Cytoplasm
  Evidence for the pathway: by sequence model
Member: UDP-N-acetylmuramoylalanine--D-glutamate ligase, gene murD (Sez_0591), UniProt B4U1U3, EC 6.3.2.9
  UDP-N-acetyl-alpha-D-muramoyl-L-alanine + D-glutamate + ATP = UDP-N-acetyl-alpha-D-muramoyl-L-alanyl-D-glutamate + ADP + phosphate + H(+) [RHEA:16429]
  Location: Cytoplasm
  Function: Cell wall formation. Catalyzes the addition of glutamate to the nucleotide precursor UDP-N-acetylmuramoyl-L-alanine (UMA).
  Evidence for the pathway: by sequence model
Member: UDP-N-acetylglucosamine--N-acetylmuramyl-(pentapeptide) pyrophosphoryl-undecaprenol N-acetylglucosamine transferase, gene murG (Sez_0592), UniProt B4U1U4, EC 2.4.1.227
  Mur2Ac(oyl-L-Ala-gamma-D-Glu-L-Lys-D-Ala-D-Ala)-di-trans,octa-cis-undecaprenyl diphosphate + UDP-N-acetyl-alpha-D-glucosamine = beta-D-GlcNAc-(1->4)-Mur2Ac(oyl-L-Ala-gamma-D-Glu-L-Lys-D-Ala-D-Ala)-di-trans,octa-cis-undecaprenyl diphosphate + UDP + H(+) [RHEA:23192]
  Location: Cell membrane; Peripheral membrane protein; Cytoplasmic side
  Function: Cell wall formation. Catalyzes the transfer of a GlcNAc subunit on undecaprenyl-pyrophosphoryl-MurNAc-pentapeptide (lipid intermediate I) to form undecaprenyl-pyrophosphoryl-MurNAc-(pentapeptide)GlcNAc (lipid intermediate II).
  Evidence for the pathway: by sequence model

Pathway: peptidoglycan biosynthesis (cell wall biogenesis) in Streptococcus equi subsp. zooepidemicus (strain MGCS10565).
